Albuterol
Homo sapiens, Comparative Toxicogenomics Database, MeSH D000420

Albuterol results in increased expression of protein:
- CDK2, CDK4, IL6, NFKBIA, PTAFR, RB1 (PMID 18362475)
- INS (PMID 9088585)
- REN (PMID 2829953)
- SLC10A1 (PMID 37632784)

Albuterol results in increased expression of mRNA:
- ABCB11, SLC10A1 (PMID 37632784)
- IL24, PID1 (PMID 32816093)

Albuterol results in increased expression of:
- BAX, TP53 (PMID 11802967)
- CYP17A1 (PMID 17822730)
- INS (PMID 8098220)

Albuterol results in decreased expression of mRNA:
- IL1A, IL1B, PTGS2, SLPI (PMID 32816093)

Albuterol results in decreased expression of protein:
- ADRB2 (PMID 16980553)
- RB1 (PMID 16446544)

Albuterol results in increased activity of protein:
- ADRB2 (PMID 34601065)

Albuterol results in increased phosphorylation of protein:
- ADRB2 (PMID 14722251)

Albuterol results in decreased expression of:
- BCL2 (PMID 11802967)

Albuterol results in increased secretion of protein:
- CKM (PMID 8970440)

Albuterol results in decreased activity of protein:
- PON1 (PMID 31581362)

Interactions in context:
- Carvedilol inhibits the reaction [Albuterol results in increased expression of ABCB11 mRNA] (PMID 37632784)
- Albuterol inhibits the reaction [cyanopindolol binds to ADRB1 protein] (PMID 14730417)
- Albuterol inhibits the reaction [Iodocyanopindolol binds to ADRB1 protein] (PMID 8096834)
- ADRB2 gene polymorphism results in decreased susceptibility to Albuterol (PMID 15687340)
- Albuterol binds to and results in increased activity of ADRB2 protein (PMID 10516654, 10952688, 12920204)
- [Albuterol binds to and results in increased activity of ADRB2 protein] which results in decreased abundance of Potassium (PMID 8102213)
- [Albuterol binds to and results in increased activity of ADRB2 protein] which results in increased abundance of Cyclic AMP (PMID 10516654, 10952688, 12920204)
- [Albuterol binds to and results in increased activity of ADRB2 protein] which results in increased phosphorylation of and results in increased activity of MAPK1 protein (PMID 16980553)
- [Albuterol binds to and results in increased activity of ADRB2 protein] which results in increased phosphorylation of and results in increased activity of MAPK3 protein (PMID 16980553)
- Albuterol inhibits the reaction [cyanopindolol binds to ADRB2 protein] (PMID 14730417)
- Atenolol inhibits the reaction [Albuterol binds to and results in increased activity of ADRB2 protein] (PMID 12920204)
- Atenolol inhibits the reaction [[Albuterol binds to and results in increased activity of ADRB2 protein] which results in increased abundance of Cyclic AMP] (PMID 12920204)
- ICI 118551 inhibits the reaction [Albuterol binds to and results in increased activity of ADRB2 protein] (PMID 12920204)
- ICI 118551 inhibits the reaction [[Albuterol binds to and results in increased activity of ADRB2 protein] which results in increased abundance of Cyclic AMP] (PMID 12920204)
- ICI 118551 inhibits the reaction [Albuterol results in increased activity of ADRB2 protein] (PMID 34601065)
- Propranolol inhibits the reaction [Albuterol binds to and results in increased activity of ADRB2 protein] (PMID 12920204)
- Propranolol inhibits the reaction [[Albuterol binds to and results in increased activity of ADRB2 protein] which results in increased abundance of Cyclic AMP] (PMID 10952688, 12920204)
- Albuterol binds to and results in increased activity of ADRB3 protein (PMID 14730417)
- [Albuterol binds to and results in increased activity of ADRB3 protein] which results in increased abundance of Cyclic AMP (PMID 14730417)
- Albuterol inhibits the reaction [cyanopindolol binds to ADRB3 protein] (PMID 14730417)
- CAT protein inhibits the reaction [[MPO protein co-treated with Hydrogen Peroxide] results in increased oxidation of Albuterol] (PMID 19462961)
- Albuterol inhibits the reaction [Lipopolysaccharides results in increased expression of CCL3 protein] (PMID 12818968)
- [Beclomethasone co-treated with Albuterol] results in decreased secretion of CCL5 protein (PMID 15679717)
- Albuterol promotes the reaction [Beclomethasone inhibits the reaction [FGF2 protein results in decreased expression of CD44 protein]] (PMID 18076728)
- Albuterol promotes the reaction [Beclomethasone inhibits the reaction [IL4 protein results in decreased expression of CD44 protein]] (PMID 18076728)
- [Beclomethasone co-treated with Albuterol] results in decreased secretion of CSF2 protein (PMID 15679717)
- Albuterol inhibits the reaction [Lipopolysaccharides results in increased expression of CXCL8 protein] (PMID 12818968)
- [Beclomethasone co-treated with Albuterol] results in decreased secretion of CXCL8 protein (PMID 15679717)
- [Cyproterone co-treated with Albuterol] results in decreased expression of CYP19A1 (PMID 17822730)
- Albuterol promotes the reaction [Beclomethasone inhibits the reaction [FGF2 protein results in decreased expression of THY1 protein]] (PMID 18076728)
- Albuterol promotes the reaction [Beclomethasone results in decreased activity of FGF2 protein] (PMID 18076728)
- [Beclomethasone co-treated with Albuterol] inhibits the reaction [FGF2 protein results in increased secretion of FN1 protein] (PMID 18076728)
- Albuterol promotes the reaction [IL1B protein results in increased expression of PTGS2 protein] (PMID 11112151)
- 1-Methyl-3-isobutylxanthine promotes the reaction [Albuterol inhibits the reaction [IL5 protein results in increased abundance of Superoxides]] (PMID 16238794)
- Albuterol inhibits the reaction [IL5 protein results in increased abundance of Superoxides] (PMID 16238794)
- ICI 118551 inhibits the reaction [Albuterol inhibits the reaction [IL5 protein results in increased abundance of Superoxides]] (PMID 16238794)
- [Albuterol co-treated with Theophylline] inhibits the reaction [Lipopolysaccharides results in increased secretion of IL6 protein] (PMID 20388727)
- Albuterol promotes the reaction [Lipopolysaccharides results in increased expression of IL6 mRNA] (PMID 20388727)
- Albuterol promotes the reaction [Lipopolysaccharides results in increased secretion of IL6 protein] (PMID 20388727)
- [Dexamethasone co-treated with Albuterol] inhibits the reaction [Lipopolysaccharides results in increased secretion of IL6 protein] (PMID 20388727)
- [Theophylline co-treated with Albuterol] inhibits the reaction [Lipopolysaccharides results in increased expression of IL6 mRNA] (PMID 20388727)
- LDLR gene SNP affects the susceptibility to Albuterol (PMID 15453913)
- Ascorbic Acid inhibits the reaction [[MPO protein co-treated with Hydrogen Peroxide] results in increased oxidation of Albuterol] (PMID 19462961)
- Glutathione inhibits the reaction [[MPO protein co-treated with Hydrogen Peroxide] results in increased oxidation of Albuterol] (PMID 19462961)
- [MPO protein co-treated with Hydrogen Peroxide] results in increased oxidation of Albuterol (PMID 19462961)
- Sodium Azide inhibits the reaction [[MPO protein co-treated with Hydrogen Peroxide] results in increased oxidation of Albuterol] (PMID 19462961)
- Sodium Cyanide inhibits the reaction [[MPO protein co-treated with Hydrogen Peroxide] results in increased oxidation of Albuterol] (PMID 19462961)
- [Beclomethasone co-treated with Albuterol] affects the localization of NR3C1 protein (PMID 15679717)
- [Albuterol co-treated with Rolipram] results in increased expression of PDE4A mRNA (PMID 10763856)
- [Albuterol co-treated with Rolipram] results in increased expression of PDE4B mRNA (PMID 10763856)
- ICI 118551 inhibits the reaction [Albuterol results in decreased expression of RB1 protein] (PMID 16446544)
- [Carvedilol co-treated with Albuterol] results in decreased expression of SLC10A1 protein (PMID 37632784)
- Carvedilol inhibits the reaction [Albuterol results in increased expression of SLC10A1 mRNA] (PMID 37632784)
- Carvedilol inhibits the reaction [Albuterol results in increased expression of SLC10A1 protein] (PMID 37632784)
- [Albuterol co-treated with Theophylline] inhibits the reaction [Lipopolysaccharides results in increased expression of TNF mRNA] (PMID 20388727)
- Albuterol inhibits the reaction [Lipopolysaccharides results in increased expression of TNF mRNA] (PMID 20388727)
- Albuterol inhibits the reaction [Lipopolysaccharides results in increased expression of TNF protein] (PMID 8937731)
- Albuterol inhibits the reaction [Lipopolysaccharides results in increased secretion of TNF protein] (PMID 20388727)
- Albuterol promotes the reaction [Theophylline inhibits the reaction [Lipopolysaccharides results in increased secretion of TNF protein]] (PMID 20388727)
- [Dexamethasone co-treated with Albuterol] inhibits the reaction [Lipopolysaccharides results in increased secretion of TNF protein] (PMID 20388727)
- [Albuterol co-treated with acipimox] results in decreased expression of UCP3 mRNA (PMID 12824081)

Effects on cell and tissue processes:
- Albuterol results in increased apoptotic DNA fragmentation, in Myocytes, Smooth Muscle, Cells, Cultured (PMID 11802967)
- Albuterol inhibits the reaction [Dexamethasone results in increased apoptotic process], in Lung, Epithelial Cells, Cells, Cultured (PMID 12730077)
- Albuterol results in increased apoptotic process, in Myocytes, Smooth Muscle, Cells, Cultured (PMID 11802967)
- Albuterol inhibits the reaction [Albuterol results in decreased cell population proliferation], in Lung, Myocytes, Smooth Muscle (PMID 16446544)
- Albuterol results in decreased cell population proliferation, in Myocytes, Smooth Muscle, Cells, Cultured (PMID 11802967)
- Albuterol results in decreased cell population proliferation, in Lung, Myocytes, Smooth Muscle (PMID 16446544, 18362475)
- Albuterol results in increased cell population proliferation, in Lung, Myocytes, Smooth Muscle (PMID 18362475)
- CV 3988 inhibits the reaction [Albuterol inhibits the reaction [Albuterol results in decreased cell population proliferation]], in Lung, Myocytes, Smooth Muscle (PMID 16446544)
- [Albuterol co-treated with KITLG] results in increased histamine secretion mediated by immunoglobulin, in Mast Cells, Cell Line (PMID 19864009)
- Albuterol results in decreased histamine secretion mediated by immunoglobulin, in Lung, Mast Cells (PMID 12538038)
- Albuterol results in decreased leukocyte degranulation, in Lung, Mast Cells (PMID 19864009)
- [Albuterol results in increased activity of ADRB2 protein] which results in increased positive regulation of CREB transcription factor activity, in HEK293 Cells (PMID 34601065)
- ICI 118551 inhibits the reaction [[Albuterol results in increased activity of ADRB2 protein] which results in increased positive regulation of CREB transcription factor activity], in HEK293 Cells (PMID 34601065)
- Albuterol results in increased regulation of blood pressure, in Cardiovascular System (PMID 15785958)
- Albuterol affects regulation of heart rate, in Cardiovascular System (PMID 19371312)
- [Albuterol co-treated with Theophylline] results in increased regulation of heart rate, in Heart (PMID 2438095)
- Albuterol results in increased regulation of heart rate, in Heart (PMID 19660000)
- Albuterol results in increased regulation of heart rate, in Cardiovascular System (PMID 10367588, 11776136, 14711188)
- Bisoprolol promotes the reaction [Albuterol results in increased regulation of heart rate], in Cardiovascular System (PMID 8098220)
- ICI 118551 inhibits the reaction [Albuterol results in increased regulation of heart rate], in Cardiovascular System (PMID 10367588)
- Albuterol results in increased response to bronchodilator, in Lung (PMID 2936370)
- Albuterol results in increased vasodilation, in Cardiovascular System (PMID 6706438)
